Category: adherens junction
Organism: Homo sapiens
Source: Ramilowski_location, functional category of intercellular communication

Members (17):
1. AFDN, AJAP1, APC, CXADR, JUP, MPP7, NECTIN4, PGM5, PTPRK, SCRIB, SDCBP, SORBS1, SYNM, TJP2, TMEM204, VCL, VEZT